(d)CTP diphosphatase
EC 3.6.1.65
Class: Hydrolases > Acting on acid anhydrides > In phosphorus-containing anhydrides
Systematic name: (deoxy)cytidine 5'-triphosphate diphosphohydrolase
Also called: (d)CTP pyrophosphohydrolase; (d)CTP diphosphohydrolase; nudG (gene name)

Reaction:
* (1) CTP + H2O = CMP + diphosphate
* (2) dCTP + H2O = dCMP + diphosphate

Reactions in KEGG:
* dCTP + H2O <=> dCMP + Diphosphate (R01668)
* CTP + H2O <=> CMP + Diphosphate (R00515)

Substrates:
* CTP; H2O; dCTP

Products:
* CMP; diphosphate; dCMP

Pathways:
* Pyrimidine metabolism (map00240)
* Metabolic pathways (map01100)

Comment:
* The enzyme, characterized from the bacterium Escherichia coli, is specific for the pyrimidine nucleotides CTP and dCTP. It also acts on 5-methyl-dCTP, 5-hydroxy-dCTP and 8-hydroxy-dGTP.

Orthologs:
* (d)CTP diphosphatase (nudG, K08320): E. coli nudG

History:
* EC 3.6.1.65 created 2013

References:
* O'Handley SF et al. Orf135 from Escherichia coli Is a Nudix hydrolase specific for CTP, dCTP, and 5-methyl-dCTP. J Biol Chem 276:5421-6 (2001) PMID:11053429
* Fujikawa K and Kasai H. The oxidized pyrimidine ribonucleotide, 5-hydroxy-CTP, is hydrolyzed efficiently  by the Escherichia coli recombinant Orf135 protein. DNA Repair (Amst) 1:571-6 (2002) PMID:12509230
* Kamiya H et al. Important amino acids in the phosphohydrolase module of Escherichia coli Orf135. Biochem Biophys Res Commun 323:1063-8 (2004) PMID:15381107
* Iida E et al. Amino acid residues involved in substrate recognition of the Escherichia coli Orf135 protein. Biochemistry 44:5683-9 (2005) PMID:15823026
